Gabpb2 (MGI:MGI:95612)
GO-CAM causal activity model. Organism: Mus musculus.

Annotated activities:
- Gabpb2 has identical protein binding; input Gabpb2 [physical interaction: PMID 7958862]
- Gabpb2 acts causally upstream of or within positive regulation of transcription by RNA polymerase II [sequence orthology: PMID 9857059]
- Gabpb2 has transcription cis-regulatory region binding [sequence orthology: PMID 9857059]
Other statements:
- Gabpb2 (located in nucleus) [sequence orthology: PMID 9857059]